An enzyme

Reaction:
(1) ATP + (deoxyribonucleotide)n-3'-hydroxyl + 5'-phospho-(deoxyribonucleotide)m = (deoxyribonucleotide)n+m + AMP + diphosphate (overall reaction)
(1a) ATP + [DNA ligase]-L-lysine = 5'-adenosyl [DNA ligase]-Nepsilon-phosphono-L-lysine + diphosphate
(1b) 5'-adenosyl [DNA ligase]-Nepsilon-phosphono-L-lysine + 5'-phospho-(deoxyribonucleotide)m = 5'-(5'-diphosphoadenosine)-(deoxyribonucleotide)m + [DNA ligase]-L-lysine
(1c) (deoxyribonucleotide)n-3'-hydroxyl + 5'-(5'-diphosphoadenosine)-(deoxyribonucleotide)m = (deoxyribonucleotide)n+m + AMP
(2) ADP + (deoxyribonucleotide)n-3'-hydroxyl + 5'-phospho-(deoxyribonucleotide)m = (deoxyribonucleotide)n+m + AMP + phosphate (overall reaction)
(2a) ADP + [DNA ligase]-L-lysine = 5'-adenosyl [DNA ligase]-Nepsilon-phosphono-L-lysine + phosphate
(2b) 5'-adenosyl [DNA ligase]-Nepsilon-phosphono-L-lysine + 5'-phospho-(deoxyribonucleotide)m = 5'-(5'-diphosphoadenosine)-(deoxyribonucleotide)m + [DNA ligase]-L-lysine
(2c) (deoxyribonucleotide)n-3'-hydroxyl + 5'-(5'-diphosphoadenosine)-(deoxyribonucleotide)m = (deoxyribonucleotide)n+m + AMP
(3) GTP + (deoxyribonucleotide)n-3'-hydroxyl + 5'-phospho-(deoxyribonucleotide)m = (deoxyribonucleotide)n+m + GMP + diphosphate (overall reaction)
(3a) GTP + [DNA ligase]-L-lysine = 5'-guanosyl [DNA ligase]-Nepsilon-phosphono-L-lysine + diphosphate
(3b) 5'-guanosyl [DNA ligase]-Nepsilon-phosphono-L-lysine + 5'-phospho-(deoxyribonucleotide)m = 5'-(5'-diphosphoguanosine)-(deoxyribonucleotide)m + [DNA ligase]-L-lysine
(3c) (deoxyribonucleotide)n-3'-hydroxyl + 5'-(5'-diphosphoguanosine)-(deoxyribonucleotide)m = (deoxyribonucleotide)n+m + GMP

Reactions in KEGG:
ATP + DNA(n) + 5'-Phospho-DNA(m) <=> AMP + Diphosphate + DNA(n+m) (R00381)
ADP + DNA(n) + 5'-Phospho-DNA(m) <=> AMP + Orthophosphate + DNA(n+m) (R10822)
GTP + DNA(n) + 5'-Phospho-DNA(m) <=> GMP + Diphosphate + DNA(n+m) (R10823)

Substrates:
ATP; (deoxyribonucleotide)n-3'-hydroxyl; 5'-phospho-(deoxyribonucleotide)m; [DNA ligase]-L-lysine; 5'-adenosyl [DNA ligase]-Nepsilon-phosphono-L-lysine; 5'-(5'-diphosphoadenosine)-(deoxyribonucleotide)m; ADP; GTP; 5'-guanosyl [DNA ligase]-Nepsilon-phosphono-L-lysine; 5'-(5'-diphosphoguanosine)-(deoxyribonucleotide)m

Products:
(deoxyribonucleotide)n+m; AMP; diphosphate; 5'-adenosyl [DNA ligase]-Nepsilon-phosphono-L-lysine; 5'-(5'-diphosphoadenosine)-(deoxyribonucleotide)m; [DNA ligase]-L-lysine; phosphate; GMP; 5'-guanosyl [DNA ligase]-Nepsilon-phosphono-L-lysine; 5'-(5'-diphosphoguanosine)-(deoxyribonucleotide)m

This enzyme is DNA ligase (ATP, ADP or GTP).
EC 6.5.1.7
Class: Ligases > Forming phosphoric-ester bonds > Ligases that form phosphoric-ester bonds (only sub-subclass identified to date)
Systematic name: poly(deoxyribonucleotide)-3'-hydroxyl:5'-phospho-poly(deoxyribonucleotide) ligase (ATP, ADP or GTP)
Also called: poly(deoxyribonucleotide):poly(deoxyribonucleotide) ligase (ATP, ADP or GTP)

Comment:
The enzymes from the archaea Hyperthermus butylicus and Sulfophobococcus zilligii are active with ATP, ADP or GTP. They show no activity with NAD+. The enzyme catalyses the ligation of DNA strands with 3'-hydroxyl and 5'-phosphate termini, forming a phosphodiester and sealing certain types of single-strand breaks in duplex DNA. Catalysis occurs by a three-step mechanism, starting with the activation of the enzyme by ATP, ADP, or GTP, forming a phosphoramide bond between adenylate/guanylate and a lysine residue. The nucleotide is then transferred to the 5'-phosphate terminus of the substrate, forming the capped structure 5'-(5'-diphosphoadenosine/guanosine)-[DNA]. Finally, the enzyme catalyses a nucleophilic attack of the 3'-OH terminus on the capped terminus, which results in formation of the phosphodiester bond and release of the nucleotide. Different from EC 6.5.1.1, DNA ligase (ATP), and EC 6.5.1.6, DNA ligase (ATP or NAD+), which cannot utilize GTP.

Orthologs:
DNA ligase 1 (LIG1, K10747): human LIG1; budding yeast CDC9; Arabidopsis LIG1, AT1G49250

History:
EC 6.5.1.7 created 2014, modified 2016

References:
Sun Y et al. Novel DNA ligase with broad nucleotide cofactor specificity from the hyperthermophilic crenarchaeon Sulfophobococcus zilligii: influence of ancestral DNA ligase on cofactor utilization. Environ Microbiol 10:3212-24 (2008) PMID:18647334
Kim JH et al. Broad nucleotide cofactor specificity of DNA ligase from the hyperthermophilic crenarchaeon Hyperthermus butylicus and its evolutionary significance. Extremophiles 17:515-22 (2013) PMID:23546841
